Fenretinide
Rattus norvegicus, Comparative Toxicogenomics Database, MeSH D017313

Fenretinide results in increased expression of mRNA:
- Cyp26b1 (PMID 14592467)

Fenretinide results in decreased expression of:
- Pcna (PMID 12467137)

Fenretinide results in decreased expression of mRNA:
- Ptgs1 (PMID 10697514)
